A human gene variant entry

[Variations]
mutations; OmimVar: 613984

[Networks]
Interstrand crosslink repair (nt06508)

[Diseases]
Fanconi anemia (H00238)

Name of this variant: FANCD2 mutation
KEGG variant 2177v1, Homo sapiens
Type: Loss of function
Gene: FANCD2  FA complementation group D2

[References]
Timmers C et al. Positional cloning of a novel Fanconi anemia gene, FANCD2. Mol Cell 7:241-8 (2001) PMID:11239453
